EC 2.3.2.22: cyclo(L-leucyl-L-leucyl) synthase (BRENDA)
Reaction: 2 L-leucyl-tRNALeu = 2 tRNALeu + cyclo(L-leucyl-L-leucyl)
Class: Transferases > Acyltransferases > Aminoacyltransferases
Synonyms: cLL synthase, cyclodileucine synthase, YvmC
MetaCyc pathways: pulcherrimin biosynthesis

Protein in Bacillus licheniformis: yvmC (Q65EX3) [Bonnefond 2011, Bourgeois 2018]
Reaction and mechanism in Bacillus licheniformis: 2 L-leucyl-tRNALeu = 2 tRNALeu + cyclo(L-leucyl-L-leucyl) (sequential catalytic mechanism, with the successive attachment of two leucine residues on the enzyme via a conserved serine residue) [Bonnefond 2011]
Substrates and products in Bacillus licheniformis: cyclodipeptide synthases (CDPSs) use two aminoacyl-tRNAs to catalyze the formation of two peptide bonds leading to cyclodipeptides. Catalytic mechanism, overview [Bourgeois 2018]
Function in Bacillus licheniformis: evolution (CDPSs fall into two subfamilies, NYH and XYP, characterized by the presence of specific sequence signatures. Comparison of the XYP and NYH enzymes shows that the two subfamilies mainly differ in the first half of their Rossmann fold. The XYP and NYH motifs correspond to two structural solutions to facilitate the reactivity of the catalytic serine residue. The CDPS from Bacillus licheniformis belongs to the NYH subfamily) [Bourgeois 2018]; CDPSs structure comparisons, comparison of the XYP and NYH enzymes shows that the two subfamilies mainly differ in the first half of their Rossmann fold, overview. The CDPS adopts a common architecture with a monomer built around a Rossmann fold domain that displays structural similarity to the catalytic domain of the two class Ic aminoacyl-tRNA synthetases (aaRSs), TyrRS and TrpRS. It contains a deep surface-accessible pocket P1, the location of which corresponds to that of the aminoacyl-binding pocket of the two aaRSs. The XYP and the NYH architectures appear as two solutions to stabilize Y202 and facilitate the reactivity of the catalytic S37. The XYP and the NYH architectures appear as two solutions to stabilize Y202 and facilitate the reactivity of the catalytic S37. The XYP and the NYH architectures appear as two solutions to stabilize Y202 and facilitate the reactivity of the catalytic S37. Despite these differences, the key catalytic residues (S37, Y202, Y178 and E182, AlbC numbering) are conserved in all CDPSs and have a same location in the catalytic centre of the enzymes. Residues belonging to the signature sequences play parallel roles in the two subfamilies, contributing to the positioning of the catalytic serine and of the crucial Y202 residue. The mode of action of the signature residues however differs, with a more complex network of hydrogen bonds in NYH enzymes. Notably, the signature residues are located in the two catalytic loops at the switch point between the two halves of the Rossmann fold [Bourgeois 2018]
Crystal structure in Bacillus licheniformis: in the apo form and complexed with substrate mimics, at 1.7-2.4 A resolutions. Data show the presence of an aminoacyl-enzyme reaction intermediate, but not a dipeptide tRNA intermediate. Reaction follows a sequential catalytic mechanism, with the successive attachment of two leucine residues on the enzyme via a conserved serine residue [Bonnefond 2011]
Cloning in Bacillus licheniformis: gene yvmC, recombinant expression in Escherichia coli strain BL21AI, subcloning in Escherichia coli strain DH5alpha [Bourgeois 2018]
Purification in Bacillus licheniformis: recombinant enzyme from Escherichia coli strain BL21AI [Bourgeois 2018]
Application in Bacillus licheniformis: synthesis (cyclodipeptide synthases (CDPSs) use two aminoacyl-tRNAs to catalyze the formation of two peptide bonds leading to cyclodipeptides that can be further used for the synthesis of diketopiperazines) [Bourgeois 2018]
Names used in Bacillus licheniformis: YvmC [Bonnefond 2011, Bourgeois 2018]; CDPS [Bourgeois 2018]; cyclo(L-leucyl-L-leucyl) synthase [Bourgeois 2018]; cyclodipeptide synthase [Bourgeois 2018]

Protein in Staphylococcus haemolyticus: pSHaeC06 (Q4L2X9) [Bourgeois 2018]
Substrates and products in Staphylococcus haemolyticus: cyclodipeptide synthases (CDPSs) use two aminoacyl-tRNAs to catalyze the formation of two peptide bonds leading to cyclodipeptides [Bourgeois 2018]
Function in Staphylococcus haemolyticus: evolution (CDPSs fall into two subfamilies, NYH and XYP, characterized by the presence of specific sequence signatures. Comparison of the XYP and NYH enzymes shows that the two subfamilies mainly differ in the first half of their Rossmann fold. The XYP and NYH motifs correspond to two structural solutions to facilitate the reactivity of the catalytic serine residue. The CDPS from Staphylococcus haemolyticus belongs to the TYH subfamily) [Bourgeois 2018]; CDPSs structure comparisons, comparison of the XYP and NYH enzymes shows that the two subfamilies mainly differ in the first half of their Rossmann fold, overview. The XYP and the NYH architectures appear as two solutions to stabilize Y202 and facilitate the reactivity of the catalytic S37. The XYP and the NYH architectures appear as two solutions to stabilize Y202 and facilitate the reactivity of the catalytic S37. The XYP and the NYH architectures appear as two solutions to stabilize Y202 and facilitate the reactivity of the catalytic S37. Despite these differences, the key catalytic residues (S37, Y202, Y178 and E182, AlbC numbering) are conserved in all CDPSs and have a same location in the catalytic centre of the enzymes. Residues belonging to the signature sequences play parallel roles in the two subfamilies, contributing to the positioning of the catalytic serine and of the crucial Y202 residue. The mode of action of the signature residues however differs, with a more complex network of hydrogen bonds in NYH enzymes. Notably, the signature residues are located in the two catalytic loops at the switch point between the two halves of the Rossmann fold [Bourgeois 2018]
Crystal structure in Staphylococcus haemolyticus: purified recombinant enzyme, crystallization from 30% PEG 4000, 0.1 M Tris-HCl, pH 8.5, and 0.2 M lithium sulfate monohydrate, X-ray diffraction structure determination and analysis at 2.99 A resolution [Bourgeois 2018]
Cloning in Staphylococcus haemolyticus: gene pSHaeC06, recombinant expression in Escherichia coli strain BL21AI, subcloning in Escherichia coli strain DH5alpha [Bourgeois 2018]
Purification in Staphylococcus haemolyticus: recombinant enzyme from Escherichia coli strain BL21AI [Bourgeois 2018]
Application in Staphylococcus haemolyticus: synthesis (cyclodipeptide synthases (CDPSs) use two aminoacyl-tRNAs to catalyze the formation of two peptide bonds leading to cyclodipeptides that can be further used for the synthesis of diketopiperazines) [Bourgeois 2018]
Names used in Staphylococcus haemolyticus: CDPS [Bourgeois 2018]; cyclo(L-leucyl-L-leucyl) synthase [Bourgeois 2018]; cyclodipeptide synthase [Bourgeois 2018]; pSHaeC06 [Bourgeois 2018]; Shae-CDPS [Bourgeois 2018]

Protein in Bacillus subtilis: studied in [Gondry 2009]; yvmC (O34351) [Randazzo 2016]
Natural substrates and products in Bacillus subtilis: 2 L-leucyl-tRNALeu -> 2 tRNALeu + cyclo(L-leucyl-L-leucyl) [Randazzo 2016]
Substrates and products in Bacillus subtilis: 2 L-leucyl-tRNALeu -> 2 tRNALeu + cyclo(L-leucyl-L-leucyl) [Gondry 2009]
Function in Bacillus subtilis: metabolism (in Bacillus subtilis, the enzymes YvmC and CypX are involved in pulcherriminic acid biosynthesis. The cyclodipeptide synthase YvmC utilizes charged leucyl-tRNAs as substrate to catalyze the formation of cyclo-L-leucyl-L-leucyl (cLL). The cytochrome P450 CypX is implicated in the transformation of cLL into pulcherriminic acid. Pulcherriminic acid derived from cyclo-L-leucyl-L-leucyl is excreted and chelates free ferric ions to form the pulcherrimin. Analysis of mechanisms controlling the transcription of the yvmC-cypX operon, overview. The Bacillus subtilis YvmB MarR-like regulator is the major transcription factor controlling yvmC-cypX expression, involvement of YvmB as repressor in the control of yvm-CcypX expression. Expression of yvmB depends on iron availability. Genes yvmBA, yvmC-cypX and yvnB are identified for negative regulation and yisI for positive regulation. A 14-bp palindromic motif constitutes the YvmB binding site. YvmB might not control expression of yisI, whose encoding protein plays a negative role in the regulation of the sporulation initiation pathway. YvmB appears as an additional regulatory element into the cell's decision to grow or sporulate) [Randazzo 2016]
Cloning in Bacillus subtilis: gene yvmC is organized in the yvmC-cypX operon, genetic organization and expression analysis [Randazzo 2016]
Names used in Bacillus subtilis: cLL synthase [Gondry 2009]; YvmC [Gondry 2009, Randazzo 2016]; cyclodipeptide synthase [Randazzo 2016]

Protein in Bacillus spizizenii: E0U3N2 [Borgman 2019]
Natural substrates and products in Bacillus spizizenii: L-leucyl-tRNALeu + L-leucyl-tRNALeu -> tRNALeu + tRNALeu + cyclo(L-leucyl-L-leucyl) [Borgman 2019]; the CDPS YvmC catalyzes formation of major product cyclo(L-leucyl-L-leucyl) as well as minor cyclic dipeptide products containing one leucine residue [Borgman 2019]
Function in Bacillus spizizenii: metabolism (comparison of different CDPS-containing biosynthetic pathways, enzyme YvmC is involved in the pulcherrimin biosynthetic pathway, overview. In Bacillus subtilis, the CDPS YvmC catalyzes formation of major product cyclo(L-leucyl-L-leucyl) as well as minor cyclic dipeptide products containing one leucine residue. The yvmC gene is part of a two gene operon with cypX) [Borgman 2019]; the CDPS catalytic mechanism entails initial covalent tethering of the aminoacyl moiety from the first aa-tRNA substrate onto a conserved active site serine (Ser) residue. Nucleophilic attack of the amino nitrogen on the carbonyl carbon from the second aa-tRNA substrate yields the first peptide bond. The resulting enzyme-linked dipeptidyl intermediate then undergoes intramolecular peptide bond formation to yield the DKP group with concomitant release from the active site. The two aa-tRNA substrates bind at different sites of the CDPS [Borgman 2019]; physiological function (cyclodipeptide synthases (CDPSs) are recognized catalysts of 2,5-diketopiperazine (DKP) assembly, employing two aminoacyl-tRNAs (aa-tRNAs) as substrates. Representative 2,5-diketopiperazine (DKP) natural products and bioactivities, overview) [Borgman 2019]
Names used in Bacillus spizizenii: CDPS [Borgman 2019]; cyclodipeptide synthase [Borgman 2019]; YvmC [Borgman 2019]

Protein in Streptomyces noursei: albC (Q8GED7) [Gondry 2009]
Substrates and products in Streptomyces noursei: 2 L-leucyl-tRNALeu -> 2 tRNALeu + cyclo(L-leucyl-L-leucyl) [Gondry 2009]; enzyme AlbC uses aminoacyl-tRNAs to synthesize various cyclodipeptides, including the reactions of cyclo(L-tyrosyl-L-tyrosyl) synthase, EC 2.3.2.21, and cyclo(L-phenylalanyl-L-leucyl) synthase, EC 2.3.2.20 [Gondry 2009]

Protein in Bacillus spizizenii ATCC 23059 / Bacillus spizizenii NRRL B-14472 / Bacillus spizizenii W23: E0U3N2 [Borgman 2019]
Natural substrates and products in Bacillus spizizenii ATCC 23059 / Bacillus spizizenii NRRL B-14472 / Bacillus spizizenii W23: L-leucyl-tRNALeu + L-leucyl-tRNALeu -> tRNALeu + tRNALeu + cyclo(L-leucyl-L-leucyl) [Borgman 2019]; the CDPS YvmC catalyzes formation of major product cyclo(L-leucyl-L-leucyl) as well as minor cyclic dipeptide products containing one leucine residue [Borgman 2019]

Protein in Bacillus licheniformis ATCC 14580: yvmC (Q65EX3) [Bonnefond 2011, Bourgeois 2018]
Substrates and products in Bacillus licheniformis ATCC 14580: cyclodipeptide synthases (CDPSs) use two aminoacyl-tRNAs to catalyze the formation of two peptide bonds leading to cyclodipeptides. Catalytic mechanism, overview [Bourgeois 2018]

Protein in Bacillus subtilis 168: yvmC (O34351) [Randazzo 2016]
Natural substrates and products in Bacillus subtilis 168: 2 L-leucyl-tRNALeu -> 2 tRNALeu + cyclo(L-leucyl-L-leucyl) [Randazzo 2016]

Protein in Bacillus licheniformis DSM 13 / Bacillus licheniformis Gibson 46 / Bacillus licheniformis JCM 2505 / Bacillus licheniformis NBRC 12200 / Bacillus licheniformis NCIMB 9375 / Bacillus licheniformis NRRL NRS-1264: yvmC (Q65EX3) [Bourgeois 2018]
Substrates and products in Bacillus licheniformis DSM 13 / Bacillus licheniformis Gibson 46 / Bacillus licheniformis JCM 2505 / Bacillus licheniformis NBRC 12200 / Bacillus licheniformis NCIMB 9375 / Bacillus licheniformis NRRL NRS-1264: cyclodipeptide synthases (CDPSs) use two aminoacyl-tRNAs to catalyze the formation of two peptide bonds leading to cyclodipeptides. Catalytic mechanism, overview [Bourgeois 2018]

Protein in Staphylococcus haemolyticus JCSC1435: pSHaeC06 (Q4L2X9) [Bourgeois 2018]
Substrates and products in Staphylococcus haemolyticus JCSC1435: cyclodipeptide synthases (CDPSs) use two aminoacyl-tRNAs to catalyze the formation of two peptide bonds leading to cyclodipeptides [Bourgeois 2018]

References:
[Gondry 2009] Gondry, M.; Sauguet, L.; Belin, P.; Thai, R.; Amouroux, R.; Tellier, C.; Tuphile, K.; Jacquet, M.; Braud, S.; Courcon, M.; Masson, C.; Dubois, S.; Lautru, S.; Lecoq, A.; Hashimoto, S.; Genet, R.; Pernodet, J.L. Cyclodipeptide synthases are a family of tRNA-dependent peptide bond-forming enzymes (2009), Nat. Chem. Biol., 5, 414-420.
[Bonnefond 2011] Bonnefond, L.; Arai, T.; Sakaguchi, Y.; Suzuki, T.; Ishitani, R.; Nureki, O. Structural basis for nonribosomal peptide synthesis by an aminoacyl-tRNA synthetase paralog (2011), Proc. Natl. Acad. Sci. USA, 108, 3912-3917.
[Randazzo 2016] Randazzo, P.; Aubert-Frambourg, A.; Guillot, A.; Auger, S. The MarR-like protein PchR (YvmB) regulates expression of genes involved in pulcherriminic acid biosynthesis and in the initiation of sporulation in Bacillus subtilis (2016), BMC Microbiol., 16, 190 .
[Bourgeois 2018] Bourgeois, G.; Seguin, J.; Babin, M.; Belin, P.; Moutiez, M.; Mechulam, Y.; Gondry, M.; Schmitt, E. Structural basis for partition of the cyclodipeptide synthases into two subfamilies (2018), J. Struct. Biol., 203, 17-26 .
[Borgman 2019] Borgman, P.; Lopez, R.; Lane, A. The expanding spectrum of diketopiperazine natural product biosynthetic pathways containing cyclodipeptide synthases (2019), Org. Biomol. Chem., 17, 2305-2314 .